AMP biosynthesis via salvage pathway in Streptococcus equi subsp. zooepidemicus (strain MGCS10565)

Class: Purine metabolism

Sub-pathway: AMP from adenine
Step 1 of 1: Adenine phosphoribosyltransferase, gene apt (Sez_1244), UniProt B4U3L7, EC 2.4.2.7
  AMP + diphosphate = 5-phospho-alpha-D-ribose 1-diphosphate + adenine [RHEA:16609]
  Location: Cytoplasm
  Function: Catalyzes a salvage reaction resulting in the formation of AMP, that is energically less costly than de novo synthesis.
  Evidence for the pathway: by sequence model
